BCL2L13: pathway-derived functional interactions
Reactome functional interaction network. Organism: Homo sapiens.

- BCL2L13 is acted on by [expression control] JUN.